Pathway: selenocysteinyl-tRNA(Sec) biosynthesis
Organism: Orientia tsutsugamushi (strain Ikeda) (Rickettsia tsutsugamushi)

Class: Aminoacyl-tRNA biosynthesis

Sub-pathway: L-seryl-tRNA(Sec) from L-serine and tRNA(Sec)
Step 1 of 1: Serine--tRNA ligase, gene serS (OTT_0428), UniProt B3CQX9, EC 6.1.1.11
  tRNA(Ser) + L-serine + ATP = L-seryl-tRNA(Ser) + AMP + diphosphate + H(+) [RHEA:12292]
  tRNA(Sec) + L-serine + ATP = L-seryl-tRNA(Sec) + AMP + diphosphate + H(+) [RHEA:42580]
  Location: Cytoplasm
  Evidence for the pathway: by sequence model
